Left side:
- a triacylglycerol [triglyceride]: CHEBI:17855; formula C6H5O6R3, charge 0; SMILES [1*]C(=O)OCC(COC([3*])=O)OC([2*])=O
- all-trans-retinol: CHEBI:17336; formula C20H30O, charge 0; SMILES CC1=C(/C=C/C(C)=C/C=C/C(C)=C/CO)C(C)(C)CCC1
Right side:
- an all-trans-retinyl ester [all-trans-retinyl ester]: CHEBI:63410; formula C21H29O2R, charge 0; SMILES *C(=O)OC/C=C(C)/C=C/C=C(C)/C=C/C1=C(C)CCCC1(C)C
- a 1,3-diacylglycerol [1,3-diglyceride]: CHEBI:47777; formula C5H6O5R2, charge 0; SMILES [1*]C(=O)OCC(O)COC([2*])=O
Reaction SMILES (left to right): [1*]C(=O)OCC(COC([3*])=O)OC([2*])=O.CC1=C(/C=C/C(C)=C/C=C/C(C)=C/CO)C(C)(C)CCC1>>*C(=O)OC/C=C(C)/C=C/C=C(C)/C=C/C1=C(C)CCCC1(C)C.[1*]C(=O)OCC(O)COC([2*])=O
Status: preliminary, chemically balanced.

These participants make up RHEA:78067: a triacylglycerol + all-trans-retinol = an all-trans-retinyl ester + a 1,3-diacylglycerol
Specific form of: a triacylglycerol + all-trans-retinol = an all-trans-retinyl ester + a diacylglycerol (RHEA:44676)
